Organism: Homo sapiens
EC: 5.6.2.1
Location: Mitochondrion
General function: Involved in DNA binding
Specific function: Relieves DNA strain that arise during duplication of mitochondrial DNA
Domains: Topoisom_I (PF01028), Topoisom_I_N (PF02919)

## Associated metabolites
Calcium; Magnesium; Irinotecan (PMID 17139284, 17016423, 15170677, 15255290, 15975002, 16309825, 16454746, 11752352, 19852077, 9342501); Topotecan (PMID 8390858)

## Gene Ontology
Component: organelle; non-membrane-bounded organelle; intracellular non-membrane-bounded organelle; chromosome
Function: binding; nucleic acid binding; dna binding; dna topoisomerase type i activity; dna topoisomerase activity; dna topoisomerase (atp-hydrolyzing) activity
Process: dna unwinding involved in replication; dna duplex unwinding; dna geometric change; dna topological change; dna conformation change; dna metabolic process; cellular macromolecule metabolic process; macromolecule metabolic process; cellular process; metabolic process

## References
PMID 15489334, PMID 11526219

Protein: DNA topoisomerase I, mitochondrial (gene TOP1MT, UniProt Q969P6, HMDBP08065, locus 8q24.3); also called TOP1mt